7,8-dihydroneopterin triphosphate biosynthesis in Pasteurella multocida (strain Pm70)

Class: Cofactor biosynthesis

Sub-pathway: 7,8-dihydroneopterin triphosphate from GTP
Step 1 of 1: GTP cyclohydrolase 1, gene folE (PM0693), UniProt P57865, EC 3.5.4.16
  GTP + H2O = 7,8-dihydroneopterin 3'-triphosphate + formate + H(+) [RHEA:17473]
